Organism: Homo sapiens
Source: UniProt family, subfamily

Members (3):
- AKR7A2, AKR7A3, AKR7L

Category: Aldo/keto reductase 2